Category: Lymphoma, Follicular
Organism: Homo sapiens
Source: DisGeNet, disease

Members (19):
1. ATP6AP1, ATP6V1B2, BCL10, BCL2, BCL6, CREBBP, EBF1, EZH2, HLA-DRB1, IFNA2, KDSR, KMT2D, MTHFR, MTR, MYD88, RRAGC, TNFAIP3, TNFRSF14, TYMS